EC 1.1.1.284: S-(hydroxymethyl)glutathione dehydrogenase (BRENDA) (part 10 of 11)

Protein in Volvox carteri f. nagariensis: VOLCADRAFT_82410 (D8U4T8) [Lindermayr 2018]
Natural substrates and products in Volvox carteri f. nagariensis: S-nitrosoglutathione + NAD(P)H + H+ => GSSG + ammonia + NAD(P)+ [Lindermayr 2018]
Cofactors in Volvox carteri f. nagariensis: NADH [Lindermayr 2018]; NADPH [Lindermayr 2018]
Metals and ions in Volvox carteri f. nagariensis: Zn2+ (the enzyme is a homodimer coordinating two zinc atoms per subunit) [Lindermayr 2018]
Inhibitors (-) in Volvox carteri f. nagariensis: oxidative post-translationally modification of GSNOR inhibits the activity of the enzyme suggesting a direct crosstalk between reactive oxygen species (ROS)- and reactive nitrogen species (RNS)-signaling [Lindermayr 2018]
Function in Volvox carteri f. nagariensis: evolution (GSNOR belongs to the class III alcohol dehydrogenase family) [Lindermayr 2018]; malfunction (oxidative post-translationally modification of GSNOR inhibits the activity of the enzyme suggesting a direct crosstalk between ROS- and RNS-signaling, regulatory effects of reactive oxygen species (ROS) on GSNOR, overview. Physiological function of ROS-dependent inhibition of GSNOR) [Lindermayr 2018]; cysteine residues are targets for reversible and irreversible redox-modifications and play an important role in redox signaling. GSNOR is remarkably cysteine rich. In total plant GSNORs have 14 to 16 cysteine residues. Thirteen of them are highly conserved within plant GSNORs. Three of them (Cys10, Cys271, Cys370) are located on the protein surface making them directly accessible for post-translational modifications. Moreover, three cysteine residues (Cys47, Cys177, Cys271) are located in the substrate binding site, where Cys47 and Cys177 are coordinating the catalytic Zn2+ together with His69 and a water molecule. The structural Zn2+ is coordinated by Cys99, Cys102, Cys105, and Cys113. Accessibility and physico-chemical features of cysteine residues define their redox-reactivity and the 3-dimensional structure of GSNOR allows to identifying such surface-exposed, redox-sensitive cysteine residues [Lindermayr 2018]; physiological function (nitric oxide radical (radical NO) acts as signaling molecule in plants being involved in diverse physiological processes such as germination, root growth, stomata closing and response to biotic and abiotic stress. S-Nitrosoglutathione (GSNO) is the storage and transport form of radical NO and has a very important function in radical NO signaling since it can transfer its radical NO moiety to other proteins (trans-nitrosylation). The level of GSNO and thus the level of S-nitrosylated proteins are regulated by GSNO-reductase (GSNOR). In this way, this enzyme regulates the S-nitrosothiol levels and plays a balancing role in fine-tuning radical NO signaling) [Lindermayr 2018]
Subunits in Volvox carteri f. nagariensis: homodimer [Lindermayr 2018]
Names used in Volvox carteri f. nagariensis: GSNOR [Lindermayr 2018]; S-nitrosoglutathione reductase [Lindermayr 2018]

Protein in Oryza sativa Japonica Group: Os02g0815500 (Q0DWH1) [Zhang 2021]
Function in Oryza sativa Japonica Group: malfunction (GSNOR overexpression improves root tolerance to NH4+. The root growth in two OsGSNOR knockout lines (Osgsnor-1 and Osgsnor-2) is significantly more sensitive to NH4+ than in wild-type. Loss of GSNOR further induces NO accumulation, increases SNO1/SOS4 activity, and reduces K+ levels in root tissue, enhancing root growth sensitivity to NH4+) [Zhang 2021]; physiological function (the GSNOR-like gene, OsGSNOR, is required for NH4+ tolerance in rice. The OsGSNOR contributes to both K+ homeostasis and root growth tolerance to NH4+ in rice) [Zhang 2021]
Source tissue in Oryza sativa Japonica Group: root [Zhang 2021]
Variants in Oryza sativa Japonica Group: knockout of OsGSNOR (Os02G57040), using the CRISPR/Cas9 system. The root growth in two OsGSNOR knockout lines (Osgsnor-1 and Osgsnor-2) is significantly more sensitive to NH4+ than in wild-type. Compared with the wild-type, the root K+ content in Osgsnor knockout lines is lower under NH4+ [Zhang 2021]
Cloning in Oryza sativa Japonica Group: gene Os02g0815500 or Os02G57040, single copy gene [Zhang 2021]
Names used in Oryza sativa Japonica Group: alcohol dehydrogenase class-3 (UniProt) [Zhang 2021]; Os02g0815500 [Zhang 2021]; Os02G57040 [Zhang 2021]; OsGSNOR [Zhang 2021]; S-nitrosoglutathione reductase [Zhang 2021]

Protein in Canis lupus familiaris: studied in [Wippermann 1999]
Substrates and products in Canis lupus familiaris: formaldehyde + glutathione + NAD+ -> S-formylglutathione + NADH + H+ (the true substrate is a hemimercaptal, S-hydroxymethylglutathione, spontaneously formed from formaldehyde and glutathione) [Wippermann 1999]
Cofactors in Canis lupus familiaris: NAD+ [Wippermann 1999]
Inhibitors (-) in Canis lupus familiaris: pyrazole [Wippermann 1999]
KM in Canis lupus familiaris: 0.019 mM for formaldehyde [Wippermann 1999]; 0.031 mM for NAD+ [Wippermann 1999]; 0.062 mM for glutathione [Wippermann 1999]
Source tissue in Canis lupus familiaris: lung [Wippermann 1999]
pH optimum in Canis lupus familiaris: 8-9.5 [Wippermann 1999]
Temperature optimum in Canis lupus familiaris: 55 °C [Wippermann 1999]

Protein in Sus scrofa: ADH5 (F1S0C1) [Niu 2021]
Function in Sus scrofa: malfunction (GSNOR knockdown significantly impairs blastocyst formation and quality and markedly induces the increase in protein S-nitrosylation. Notably, GSNOR knockdown-induced overproduction of S-nitrosylation caused mitochondrial dysfunction, including mitochondrial membrane potential depolarization, mitochondria-derived reactive oxygen species (ROS) increase and ATP deficiency. GSNOR knockdown-induced total mitochondrial amount increase, but the ratio of active mitochondria reduction, suggesting that the damaged mitochondria are accumulated and mitochondrial clearance is inhibited. In addition, damaged mitochondria produce more ROS, and cause DNA damage and apoptosis. Supplementation with pan-NOS inhibitor Nomega-nitro-L-arginine methyl ester hydrochloride (L-NAME) reverses the increase in S-nitrosylation, accumulation of damaged mitochondria, and oxidative stress-induced cell death. Autophagy is downregulated after GSNOR knock-down, but reversed by L-NAME treatment) [Niu 2021]; physiological function (S-nitrosoglutathione reductase maintains mitochondrial homeostasis by promoting clearance of damaged mitochondria in porcine preimplantation embryos. GSNOR maintains mitochondrial homeostasis by promoting autophagy and the clearing of damaged mitochondria in porcine preimplantation embryos) [Niu 2021]
Localisation in Sus scrofa: mitochondrion [Niu 2021]
Source tissue in Sus scrofa: blastocyst [Niu 2021]; embryo [Niu 2021]; GSNOR protein is expressed at all stages during porcine preimplantation embryo development in both cytoplasmic and nuclear of preimplantation embryos, but gradually reduced during embryo development [Niu 2021]
Variants in Sus scrofa: GSNOR dsRNA is employed to knockdown the expression of GSNO. GSNOR knock-down induces oxidative stress-derived apoptosis and DNA damage, as well as inhibits autophagic process [Niu 2021]
Cloning in Sus scrofa: gene ADH5, quantitative reverse transcription PCR enzyme expression analysis [Niu 2021]
Names used in Sus scrofa: S-nitrosoglutathione reductase [Niu 2021]

Protein in Cereibacter sphaeroides: studied in [Barber 1996]
Substrates and products in Cereibacter sphaeroides: 12-hydroxydodedecanoic acid + glutathione + NAD+ -> 12-oxododecanoic acid + ? [Barber 1996]; butanol + glutathione + NAD+ -> ? [Barber 1996]; decanol + glutathione + NAD+ -> ? [Barber 1996]; formaldehyde + glutathione + NAD+ -> S-formylglutathione + NADH + H+ (the true substrate is a hemimercaptal, S-hydroxymethylglutathione, spontaneously formed from formaldehyde and glutathione) [Barber 1996]; octanol + glutathione + NAD+ -> ? [Barber 1996]
Cofactors in Cereibacter sphaeroides: NAD+ [Barber 1996]
Localisation in Cereibacter sphaeroides: cytoplasm [Barber 1996]
Molecular weight in Cereibacter sphaeroides: 75000-80000 Da (non-denaturing PAGE) [Barber 1996]

Protein in Prunus persica: M5VJ61 (cv. Zhonghuashoutao) [Yu 2020]
Inhibitors (-) in Prunus persica: N6022 (a GSNOR inhibitor) [Yu 2020]; NO [Yu 2020]
Function in Prunus persica: malfunction (the disease incidence and lesion diameter of peach fruits inoculated with pathogen Monilinia fructicola are significantly suppressed by NO and GSNOR inhibitor (N6022), and the inhibitory effect of GSONR inhibitor on Monilinia fructicola is better than that of NO solution treatment. Compared with the control, NO and GSNOR inhibitor obviously enhance the activity of glutathione reductase (GR)) [Yu 2020]
Source tissue in Prunus persica: fruit [Yu 2020]
pH optimum in Prunus persica: 7 (assay at) [Yu 2020]
Cloning in Prunus persica: quantitative real-time PCR enzyme expression analysis [Yu 2020]
Names used in Prunus persica: GSNOR [Yu 2020]; S-nitrosoglutathione reductase [Yu 2020]

Protein in Arabidopsis sp.: studied in [Chen 2009]
Substrates and products in Arabidopsis sp.: S-nitrosoglutathione + NADH + H+ -> ? [Chen 2009]
Cofactors in Arabidopsis sp.: NADH [Chen 2009]
Activators (+) in Arabidopsis sp.: the GSNOR1/HOT5/PAR2 protein level, other than its steady-state mRNA level, is induced by paraquat [Chen 2009]
Function in Arabidopsis sp.: physiological function (Arabidopsis GSNOR1/HOT5 gene regulates salicylic acid signaling and thermotolerance by modulating the intracellular S-nitrosothiol level. Arabidopsis paraquat resistant2-1 (par2-1) mutant shows an anti-cell death phenotype. GSNOR1/HOT5/PAR2 plays an important role in regulating cell death in plant cells through modulating intracellular NO level) [Chen 2009]
Names used in Arabidopsis sp.: GSNO reductase [Chen 2009]; GSNOR [Chen 2009]; S-nitrosoglutathione reductase [Chen 2009]

Protein in Branchiostoma lanceolatum: studied in [Staab 2008b]
Function in Branchiostoma lanceolatum: physiological function (important ADH3 roles in embryonic development) [Staab 2008b]
Source tissue in Branchiostoma lanceolatum: embryo [Staab 2008b]
Names used in Branchiostoma lanceolatum: ADH3 [Staab 2008b]; alcohol dehydrogenase 3 [Staab 2008b]; GSNO reductase [Staab 2008b]; S-nitrosoglutathione reductase [Staab 2008b]

Protein in Kloeckera sp.: studied in [Allais 1983]
Substrates and products in Kloeckera sp.: formaldehyde + glutathione + NAD+ -> S-formylglutathione + NADH + H+ [Allais 1983]
Cofactors in Kloeckera sp.: NAD+ [Allais 1983]
pH optimum in Kloeckera sp.: 8 [Allais 1983]
Temperature optimum in Kloeckera sp.: 30 °C [Allais 1983]
Thermal stability in Kloeckera sp.: 35 °C (10 min, 50% loss of activity) [Allais 1983]

Protein in Oryctolagus cuniculus: studied in [Uotila 1974]; alcohol dehydrogenase III [Svensson 1998]
Substrates and products in Oryctolagus cuniculus: formaldehyde + glutathione + NAD+ -> S-formylglutathione + NADH + H+ [Uotila 1974, Svensson 1998]
Cofactors in Oryctolagus cuniculus: NAD+ [Uotila 1974, Svensson 1998]
Source tissue in Oryctolagus cuniculus: brain [Uotila 1974]; liver [Uotila 1974, Svensson 1998]

Protein in Agaricus bisporus: studied in [Norin 2004]
Substrates and products in Agaricus bisporus: S-(hydroxymethyl)glutathione + NAD+ -> S-formylglutathione + NADH + H+ [Norin 2004]
Cofactors in Agaricus bisporus: NAD+ [Norin 2004]
Subunits in Agaricus bisporus: x * 40000, SDS-PAGE [Norin 2004]
Molecular weight in Agaricus bisporus: 40000 Da (x * 40000, SDS-PAGE) [Norin 2004]
Names used in Agaricus bisporus: class III alcohol dehydrogenase [Norin 2004]

Protein in Ciona intestinalis: studied in [Staab 2008b]
Function in Ciona intestinalis: physiological function (important ADH3 roles in embryonic development) [Staab 2008b]
Names used in Ciona intestinalis: ADH3 [Staab 2008b]; alcohol dehydrogenase 3 [Staab 2008b]; GSNO reductase [Staab 2008b]; S-nitrosoglutathione reductase [Staab 2008b]

Protein in Paecilomyces variotii: U6C832 [Oka 2015]
Function in Paecilomyces variotii: physiological function (the FldA gene is able to functionally complement a Saccharomyces cerevisiae strain lacking the gene for S-hydroxymethylglutathione dehydrogenase. The expression renders the Sacchamormyces cerevisiae mutant strain tolerant to exogenous formaldehyde. Although the parent strain is unable to degrade even low concentrations of formaldehyde, the recombinant strain is able to degrade 4 mM formaldehyde within 30 h) [Oka 2015]
Subunits in Paecilomyces variotii: x * 41000, SDS-PAGE, recombinant protein with His-tag [Oka 2015]
Molecular weight in Paecilomyces variotii: 41000 Da [Oka 2015]
Application in Paecilomyces variotii: degradation (a Saccharomyces cerevisiae mutant lacking the gene for S-hydroxymethylglutathione dehydrogenase and expressing FldA is able to degrade 4 mM formaldehyde within 30 h) [Oka 2015]
Names used in Paecilomyces variotii: FldA [Oka 2015]

Protein in [Candida] boidinii 2201: studied in [Kato 1990]
Natural substrates and products in [Candida] boidinii 2201: formaldehyde + glutathione + NAD+ -> S-formylglutathione + NADH + H+ (key step of the methanol catabolism in yeast) [Kato 1990]
Substrates and products in [Candida] boidinii 2201: formaldehyde + glutathione + NAD+ <=> S-formylglutathione + NADH + H+ (the true substrate is a hemimercaptal, S-hydroxymethylglutathione, spontaneously formed from formaldehyde and glutathione) [Kato 1990]; methylglyoxal + glutathione + NAD+ -> S-pyruvylglutathione + NADH (89% of the activity with formaldehyde) [Kato 1990]; S-formylglutathione + NADH <=> formaldehyde + glutathione + NAD+ [Kato 1990]

Protein in Paracoccus denitrificans / Paracoccus versutus: alcohol dehydrogenase III [Van Ophem 1994]
Natural substrates and products in Paracoccus denitrificans / Paracoccus versutus: formaldehyde + glutathione + NAD+ -> S-formylglutathione + NADH + H+ (principal enzyme for biological formaldehyde oxidation) [Van Ophem 1994]
Substrates and products in Paracoccus denitrificans / Paracoccus versutus: formaldehyde + glutathione + NAD+ -> S-formylglutathione + NADH + H+ [Van Ophem 1994]
Cofactors in Paracoccus denitrificans / Paracoccus versutus: NAD+ [Van Ophem 1994]
pH optimum in Paracoccus denitrificans / Paracoccus versutus: 8 [Van Ophem 1994]

Protein in Vibrio cholerae serotype O1: studied in [Patra 2017]
Substrates and products in Vibrio cholerae serotype O1: S-nitrosoglutathione + NADH + H+ -> ? + NAD+ [Patra 2017]
Inhibitors (-) in Vibrio cholerae serotype O1: nitroprusside (GSNO reductase activity is about two- to threefold decreased following a 2h stress treatment with 1 mM sodium nitroprusside) [Patra 2017]
Function in Vibrio cholerae serotype O1: physiological function (biofilm formation remains unaffected under nitrosative stress in Vibrio cholerae) [Patra 2017]
Post-translational modification in Vibrio cholerae serotype O1: nitrosylation (GSNO reductase activity is regulated by posttranslational modification through S-nitrosylation under in vitro conditions which can be reversed by dithiothreitol) [Patra 2017]

Protein in Dipodascus klebahnii: studied in [Kato 1982]
Natural substrates and products in Dipodascus klebahnii: formaldehyde + glutathione + NAD+ -> S-formylglutathione + NADH + H+ (resistance to formaldehyde is attributed to detoxification by oxidation) [Kato 1982]
Substrates and products in Dipodascus klebahnii: formaldehyde + glutathione + NAD+ -> S-formylglutathione + NADH + H+ [Kato 1982]
Cofactors in Dipodascus klebahnii: NAD+ [Kato 1982]

Protein in Komagataella pastoris NRRL-Y-11328: NRRL-Y-11328 [Patel 1983]
Substrates and products in Komagataella pastoris NRRL-Y-11328: formaldehyde + glutathione + NAD+ <=> S-formylglutathione + NADH + H+ [Patel 1983]; methylglyoxal + glutathione + NAD+ -> S-pyruvylglutathione + NADH [Patel 1983]; S-formylglutathione + NADH <=> formaldehyde + glutathione + NAD+ [Patel 1983]

Protein in Citrobacter freundii / Enterobacter cloacae / Klebsiella pneumoniae / Pseudomonas aeruginosa / Serratia marcescens: studied in [Kaulfers 1991]
Natural substrates and products in Citrobacter freundii / Enterobacter cloacae / Klebsiella pneumoniae / Pseudomonas aeruginosa / Serratia marcescens: formaldehyde + glutathione + NAD+ -> S-formylglutathione + NADH + H+ (enzymatic degradation of formaldehyde seems to play an important role in resistance against formaldehyde) [Kaulfers 1991]
Substrates and products in Citrobacter freundii / Enterobacter cloacae / Klebsiella pneumoniae / Pseudomonas aeruginosa / Serratia marcescens: formaldehyde + glutathione + NAD+ -> S-formylglutathione + NADH + H+ [Kaulfers 1991]
Cofactors in Citrobacter freundii / Enterobacter cloacae / Klebsiella pneumoniae / Pseudomonas aeruginosa / Serratia marcescens: NAD+ [Kaulfers 1991]

Protein in Methylobacterium organophilum / Methylomicrobium album: studied in [Roitsch 1985]
Natural substrates and products in Methylobacterium organophilum / Methylomicrobium album: formaldehyde + glutathione + NAD+ -> S-formylglutathione + NADH + H+ (enzyme of the formaldehyde oxidation pathway via the linear sequence) [Roitsch 1985]
Substrates and products in Methylobacterium organophilum / Methylomicrobium album: formaldehyde + glutathione + NAD+ -> S-formylglutathione + NADH + H+ [Roitsch 1985]
Cofactors in Methylobacterium organophilum / Methylomicrobium album: NAD+ [Roitsch 1985]

Protein in Acidiphilium acidophilum: studied in [Pronk 1990]
Substrates and products in Acidiphilium acidophilum: formaldehyde + glutathione + NAD+ -> S-formylglutathione + NADH + H+ [Pronk 1990]
Cofactors in Acidiphilium acidophilum: NAD+ [Pronk 1990]; NADP+ (no activity with NADP+) [Pronk 1990]

Protein in Corynebacterium sp.: studied in [Bastide 1989]
Natural substrates and products in Corynebacterium sp.: formaldehyde + glutathione + NAD+ -> S-formylglutathione + NADH + H+ (enzyme is involved in methanol metabolism) [Bastide 1989]
Substrates and products in Corynebacterium sp.: formaldehyde + glutathione + NAD+ -> S-formylglutathione + NADH + H+ [Bastide 1989]
Cofactors in Corynebacterium sp.: NAD+ [Bastide 1989]

Protein in Gallus gallus: studied in [Strittmatter 1955]
Substrates and products in Gallus gallus: formaldehyde + glutathione + NAD+ -> S-formylglutathione + NADH + H+ [Strittmatter 1955]
Cofactors in Gallus gallus: NAD+ [Strittmatter 1955]
Source tissue in Gallus gallus: liver [Strittmatter 1955]

Protein in Ovis aries: studied in [Uotila 1974]
Substrates and products in Ovis aries: formaldehyde + glutathione + NAD+ -> S-formylglutathione + NADH + H+ [Uotila 1974]
Cofactors in Ovis aries: NAD+ [Uotila 1974]
Source tissue in Ovis aries: liver [Uotila 1974]

Protein in Ogataea angusta NCYC 495: gene FLD1 [Demkiv 2007]
Natural substrates and products in Ogataea angusta NCYC 495: formaldehyde + glutathione + NAD+ -> S-formylglutathione + NADH + H+ (key enzyme in formaldehyde metabolism in microorganisms) [Demkiv 2007]
Substrates and products in Ogataea angusta NCYC 495: formaldehyde + glutathione + NAD+ -> S-formylglutathione + NADH + H+ (the true substrate is a hemimercaptal, S-hydroxymethylglutathione, spontaneously formed from formaldehyde and glutathione) [Demkiv 2007]; enzyme detection in a coupled reaction of formaldehyde oxidation with formazan production from chromogenic agent NTB [Demkiv 2007]

Protein in Solanum lycopersicum Amateur: ADH3 (D2Y3F4) [Kubienova 2013]
Natural substrates and products in Solanum lycopersicum Amateur: S-(hydroxymethyl)glutathione + NAD+ -> S-formylglutathione + NADH + H+ [Kubienova 2013]; S-nitrosoglutathione + NADH -> ? + NAD+ (product: a variety of products depending on cellular conditions, including glutathione disulfide, glutathione sulfinamide and hydroxylamine) [Kubienova 2013]
Substrates and products in Solanum lycopersicum Amateur: the reaction mechanism involved the oxidation of a hydroxyl group of S-(hydroxymethyl)glutathione, spontaneous adduct of formaldehyde and glutathione, to form S-formylglutathione. Substrate specificity with alcohols and omega-hydroxyfatty acids, overview [Kubienova 2013]

Protein in Aspergillus nidulans ATCC 38163: ANIA_07632 (Q5AVP8) [Zhou 2016]
Substrates and products in Aspergillus nidulans ATCC 38163: enzyme additionally has aldehyde reductase activity, acting on formaldehyde, acetaldehyde, propionaldehyde with 2-20% of the activity with S-nitrosoglutathione [Zhou 2016]; S-nitrosoglutathione + NADH + H+ -> glutathione disulfide + hydroxylamine + NH4+ + NAD+ [Zhou 2016]; S-nitrosoglutathione + NADPH + H+ -> glutathione disulfide + hydroxylamine + NH4+ + NADP+ [Zhou 2016]

Protein in Pyricularia oryzae: MGG_06011 (G4N4N6) [Zhang 2015]
Function in Pyricularia oryzae: physiological function (enzyme deletion mutants are lethal in formaldehyde containing medium, sensitive to exogenous NO and exhibit a higher level of S-nitrosothiols than wild type. The mutants show severe reduction of conidiation and appressoria turgor pressure, as well as significantly attenuated the virulence on rice cultivar CO-39. The virulence of deletion mutants on wounded rice leaf is not affected. Deletion mutants exhibit a lower infection rate, and growth of infectious hyphae of the mutants is retarded not only in primary infected cells but also in expansion from cell to cell. Deletion mutants display hypersensitivity to different oxidants, reduced activities of superoxide dismutases and peroxidases, and lower glutathione content in cells, compared with the wild type) [Zhang 2015]
Names used in Pyricularia oryzae: MGG_06011 [Zhang 2015]; SFA1 [Zhang 2015]

Protein in Methylobacillus glycogenes / Methylophilus methanolovorus / Protaminobacter candidus: studied in [Trotsenko 1986]
Substrates and products in Methylobacillus glycogenes / Methylophilus methanolovorus / Protaminobacter candidus: formaldehyde + glutathione + NAD+ -> S-formylglutathione + NADH + H+ [Trotsenko 1986]
Cofactors in Methylobacillus glycogenes / Methylophilus methanolovorus / Protaminobacter candidus: NAD+ [Trotsenko 1986]

Protein in Methylobacillus sp.: VSB-792 [Trotsenko 1986]
Substrates and products in Methylobacillus sp.: formaldehyde + glutathione + NAD+ -> S-formylglutathione + NADH + H+ [Trotsenko 1986]
Cofactors in Methylobacillus sp.: NAD+ [Trotsenko 1986]

Protein in Pichia sp.: NRRL-Y-11328 [Kato 1990]
Substrates and products in Pichia sp.: formaldehyde + glutathione + NAD+ -> S-formylglutathione + NADH + H+ [Kato 1990]
Cofactors in Pichia sp.: NAD+ [Kato 1990]

Protein in Corynebacterium sp. XG: studied in [Bastide 1989]
Natural substrates and products in Corynebacterium sp. XG: formaldehyde + glutathione + NAD+ -> S-formylglutathione + NADH + H+ (enzyme is involved in methanol metabolism) [Bastide 1989]
Substrates and products in Corynebacterium sp. XG: formaldehyde + glutathione + NAD+ -> S-formylglutathione + NADH + H+ [Bastide 1989]

Protein in Pseudomonas putida F61 / Schwanniomyces vanrijiae FT-1: studied in [Kato 1983]
Substrates and products in Pseudomonas putida F61 / Schwanniomyces vanrijiae FT-1: formaldehyde + glutathione + NAD+ -> S-formylglutathione + NADH + H+ [Kato 1983]; methylglyoxal + glutathione + NAD+ -> S-pyruvylglutathione + NADH [Kato 1983]

Protein in Ogataea methanolica: FLD1 (Q768R6) [Nakagawa 2004]
Natural substrates and products in Ogataea methanolica: FLD1 is involved in the detoxification of formaldehyde in methanol metabolism, and Fld1p coordinates the formaldehyde level in methanol-grown cells according to the methanol concentration on growth. FLD activity is mainly induced by methanol, and this induction is not completely repressed by glucose [Nakagawa 2004]
Names used in Ogataea methanolica: PmFLD1 [Nakagawa 2004]

Protein in Haemophilus influenzae KW20: adhC (A5HES9) (strain Rd KW20, gene adhC) [Kidd 2007]
Natural substrates and products in Haemophilus influenzae KW20: genes adhC and nmlRHI are required for defense against S-nitrosoglutathione in the organism, regulation of the adhC-estD operon, overview [Kidd 2007]
Substrates and products in Haemophilus influenzae KW20: AdhC has NADH-dependent S-nitrosoglutathione reductase activity [Kidd 2007]

Protein in Methylobacillus sp. VSB-792: VSB-792 [Trotsenko 1986]
Substrates and products in Methylobacillus sp. VSB-792: formaldehyde + glutathione + NAD+ -> S-formylglutathione + NADH + H+ [Trotsenko 1986]

Protein in Pichia sp. NRRL-Y-11328: NRRL-Y-11328 [Kato 1990]
Substrates and products in Pichia sp. NRRL-Y-11328: formaldehyde + glutathione + NAD+ -> S-formylglutathione + NADH + H+ [Kato 1990]

Protein in Ogataea angusta Tf-11-6: gene FLD1 [Ben Ali 2007]
Natural substrates and products in Ogataea angusta Tf-11-6: formaldehyde + glutathione + NAD+ -> S-formylglutathione + NADH + H+ (the true substrate is S-hydroxymethylglutathione, spontaneously formed from formaldehyde and glutathione) [Ben Ali 2007]

References:
[Trotsenko 1986] Trotsenko, Y.A.; Doronina, N.V.; Govorukhina, N.I. Metabolism of non-motile obligatory methylotrophic bacteria (1986), FEMS Microbiol. Lett., 33, 293-297.
[Kato 1982] Kato, N.; Miyawaki, N.; Sakazawa, C. Oxidation of formaldehyde by the resistant yeasts Debaryomyces vanriji and Trichosporon penicillatum (1982), Agric. Biol. Chem., 46, 655-661.
[Allais 1983] Allais, J.J.; Louktibi, A.; Baratti, J. Oxidation of methanol by the yeast, Pichia pastoris. Purification and properties of the formaldehyde dehydrogenase (1983), Agric. Biol. Chem., 47, 1509-1516.
[Kato 1990] Kato, N. Formaldehyde dehydrogenase from methylotrophic yeasts (1990), Methods Enzymol., 188, 455-462.
[Patel 1983] Patel, R.N.; Hou, C.T.; Derelanko, P. Microbial oxidation of methanol: purification and properties of formaldehyde dehydrogenase from a Pichia sp. NRRL-Y-11328 (1983), Arch. Biochem. Biophys., 221, 135-142.
[Kaulfers 1991] Kaulfers, P.M.; Marquardt, A. Demonstration of formaldehyde dehydrogenase activity in formaldehyde-resistant Enterobacteriacea (1991), FEMS Microbiol. Lett., 79, 335-338.
[Roitsch 1985] Roitsch, T.; Stolp, H. Distribution of dissimilatory enzymes in methane and methanol oxidizing bacteria (1985), Arch. Microbiol., 143, 233-236.
[Pronk 1990] Pronk, J.T.; de Bruijn, P.; van Dijken, J.P.; Bos, D.P.; Kuenen, J.G. Energetics of mixotrophic and autotrophic C1-metabolism by Thiobacillus acidophilus (1990), Arch. Microbiol., 154, 576-583.
[Bastide 1989] Bastide, A.; Laget, M.; Patte, J.C.; Dumenil, G. Methanol metabolism in Corynebacterium sp. XG, a facultatively methylotrophic strain (1989), J. Gen. Microbiol., 135, 2869-2874.
[Strittmatter 1955] Strittmatter, P.; Ball, E.G. Formaldehyde dehydrogenase, a glutathione-dependent enzyme system (1955), J. Biol. Chem., 213, 445-461.
[Kato 1983] Kato, N.; Miyawaki, N.; Sakazawa, C. Formaldehyde dehydrogenase from formaldehyde-resistant Debaryomyces vanriji FT-1 and Pseudomonas putida F61 (1983), Agric. Biol. Chem., 47, 415-416.
[Van Ophem 1994] Van Ophem, P.W.; Duine, J.A. NAD- and co-substrate (GSH or factor)-dependent formaldehyde dehydrogenases from methylotrophic microorganisms act as a class III alcohol dehydrogenase (1994), FEMS Microbiol. Lett., 116, 87-93.
[Uotila 1974] Uotila, L.; Koivusalo, M. Formaldehyde dehydrogenase from human liver. Purification, properties, and evidence for the formation of glutathione thiol esters by the enzyme (1974), J. Biol. Chem., 249, 7653-7663.
[Wippermann 1999] Wippermann, U.; Fliegmann, J.; Bauw, G.; Langebartels, C.; Maier, K.; Sandermann, H.Jr. Maize glutathione-dependent formaldehyde dehydrogenase. Protein sequence and catalytic properties (1999), Planta, 208, 12-18.
[Barber 1996] Barber, R.D.; Rott, M.A.; Donohue, T.J. Characterization of a glutathione-dependent formaldehyde dehydrogenase from Rhodobacter sphaeroides (1996), J. Bacteriol., 178, 1386-1393.
[Svensson 1998] Svensson, S.; Hedberg, J.J.; Hoog, J.O. Structural and functional divergence of class II alcohol dehydrogenase. Cloning and characterization of rabbit liver isoforms of the enzyme (1998), Eur. J. Biochem., 251, 236-243.
[Norin 2004] Norin, A.; Shafqat, J.; El-Ahmad, M.; Alvelius, G.; Cederlund, E.; Hjelmqvist, L.; Jornvall, H. Class III alcohol dehydrogenase: consistent pattern complemented with the mushroom enzyme (2004), FEBS Lett., 559, 27-32.
[Nakagawa 2004] Nakagawa, T.; Ito, T.; Fujimura, S.; Chikui, M.; Mizumura, T.; Miyaji, T.; Yurimoto, H.; Kato, N.; Sakai, Y.; Tomizuka, N. Molecular characterization of the glutathione-dependent formaldehyde dehydrogenase gene FLD1 from the methylotrophic yeast Pichia methanolica (2004), Yeast, 21, 445-453.
[Ben Ali 2007] Ben Ali, M.; Gonchar, M.; Gayda, G.; Paryzhak, S.; Maaref, M.A.; Jaffrezic-Renault, N.; Korpan, Y. Formaldehyde-sensitive sensor based on recombinant formaldehyde dehydrogenase using capacitance versus voltage measurements (2007), Biosens. Bioelectron., 22, 2790-2795.
[Demkiv 2007] Demkiv, O.M.; Paryzhak, S.Y.; Gayda, G.Z.; Sibirny, V.A.; Gonchar, M.V. Formaldehyde dehydrogenase from the recombinant yeast Hansenula polymorpha: isolation and bioanalytic application (2007), FEMS Yeast Res., 7, 1153-1159.
[Kidd 2007] Kidd, S.P.; Jiang, D.; Jennings, M.P.; McEwan, A.G. Glutathione-dependent alcohol dehydrogenase AdhC is required for defense against nitrosative stress in Haemophilus influenzae (2007), Infect. Immun., 75, 4506-4513.
[Staab 2008b] Staab, C.A.; Hellgren, M.; Hoeoeg, J.O. Medium- and short-chain dehydrogenase/reductase gene and protein families: Dual functions of alcohol dehydrogenase 3: implications with focus on formaldehyde dehydrogenase and S-nitrosoglutathione reductase activities (2008), Cell. Mol. Life Sci., 65, 3950-3960.
[Chen 2009] Chen, R.; Sun, S.; Wang, C.; Li, Y.; Liang, Y.; An, F.; Li, C.; Dong, H.; Yang, X.; Zhang, J.; Zuo, J. The Arabidopsis PARAQUAT RESISTANT2 gene encodes an S-nitrosoglutathione reductase that is a key regulator of cell death (2009), Cell Res., 19, 1377-1387.
[Kubienova 2013] Kubienova, L.; Kopecny, D.; Tylichova, M.; Briozzo, P.; Skopalova, J.; Sebela, M.; Navratil, M.; Tache, R.; Luhova, L.; Barroso, J.B.; Petrivalsky, M. Structural and functional characterization of a plant S-nitrosoglutathione reductase from Solanum lycopersicum (2013), Biochimie, 95, 889-902.
[Patra 2017] Patra, S.K.; Bag, P.K.; Ghosh, S. Nitrosative stress response in Vibrio cholerae: role of S-nitrosoglutathione reductase (2017), Appl. Biochem. Biotechnol., 182, 871-884.
[Oka 2015] Oka, T.; Komachi, Y.; Ohshima, K.; Kawano, Y.; Fukuda, K.; Nagahama, K.; Ekino, K.; Nomura, Y. Isolation, sequencing, and heterologous expression of the Paecilomyces variotii gene encoding S-hydroxymethylglutathione dehydrogenase (fldA) (2015), Appl. Microbiol. Biotechnol., 99, 1755-1763.
[Zhou 2016] Zhou, Y.; Zhou, S.; Yu, H.; Li, J.; Xia, Y.; Li, B.; Wang, X.; Wang, P. Cloning and characterization of filamentous fungal S-nitrosoglutathione reductase from Aspergillus nidulans (2016), J. Microbiol. Biotechnol., 26, 928-937.
[Zhang 2015] Zhang, Z.; Wang, J.; Chai, R.; Qiu, H.; Jiang, H.; Mao, X.; Wang, Y.; Liu, F.; Sun, G. An S-(hydroxymethyl)glutathione dehydrogenase is involved in conidiation and full virulence in the rice blast fungus Magnaporthe oryzae (2015), PLoS ONE, 10, e0120627.
[Niu 2021] Niu, Y.J.; Zhou, D.; Cui, X.S. S-nitrosoglutathione reductase maintains mitochondrial homeostasis by promoting clearance of damaged mitochondria in porcine preimplantation embryos (2021), Cell Prolif., 54, e12990 .
[Lindermayr 2018] Lindermayr, C. Crosstalk between reactive oxygen species and nitric oxide in plants key role of S-nitrosoglutathione reductase (2018), Free Radic. Biol. Med., 122, 110-115 .
[Yu 2020] Yu, Z.; Cao, J.; Zhu, S.; Zhang, L.; Peng, Y.; Shi, J. Exogenous nitric oxide enhances disease resistance by nitrosylation and inhibition of S-nitrosoglutathione reductase in peach fruit (2020), Front. Plant Sci., 11, 543 .
[Zhang 2021] Zhang, L.; Song, H.; Li, B.; Wang, M.; Di, D.; Lin, X.; Kronzucker, H.J.; Shi, W.; Li, G. Induction of S-nitrosoglutathione reductase protects root growth from ammonium toxicity by regulating potassium homeostasis in Arabidopsis and rice (2021), J. Exp. Bot., 72, 4548-4564 .